# AML1-ETO fusion to PU.1-mediated transcription
KEGG network element N00112, Homo sapiens
Type: Variant

Definition:
AML1-ETO -| SPI1 => (CD14,ITGAM,FCGR1A)

Steps:
(1) AML1-ETO (RUNX1*) inhibits SPI1.
(2) SPI1 induces expression of (CD14,ITGAM,FCGR1A).

Variants:
861v2 (AML1-ETO)  AML1-ETO fusion

Genes:
RUNX1; runt related transcription factor 1 (GeneID 861)
SPI1; Spi-1 proto-oncogene (GeneID 6688)
CD14; CD14 molecule (GeneID 929)
ITGAM; integrin subunit alpha M (GeneID 3684)
FCGR1A; Fc fragment of IgG receptor Ia (GeneID 2209)

Network maps:
Acute myeloid leukemia (nt06275)
Transcription (cancer) (nt06240)

Pathways:
Acute myeloid leukemia (hsa05221)

Diseases:
Acute myeloid leukemia (H00003)

References:
Vangala RK et al. The myeloid master regulator transcription factor PU.1 is inactivated by AML1-ETO in t(8;21) myeloid leukemia. Blood 101:270-7 (2003) doi:10.1182/blood-2002-04-1288
